Autophagy - yeast in Sungouiella intermedia
Subsystem of sintGEM, a genome-scale metabolic model of Sungouiella intermedia. It holds 30 reactions and 8 genes.

1. 4PP-IP5 pyrophosphorylation to 4,5-PP2-IP4, EC 2.7.4.21
   4-diphospho-1D-myo-inositol pentakisphosphate + ATP + 2 H+ → 4,5-bis(diphospho)-1D-myo-inositol tetrakisphosphate + ADP + H2O  (cytoplasm)
   Genes: YDR017C
   Evidence: PMID 17412958

2. 5-diphosphoinositol-1,2,3,4,6-pentakisphosphate synthase, EC 2.7.4.21
   ATP + H+ + myo-inositol hexakisphosphate → 5-diphospho-1D-myo-inositol pentakisphosphate + ADP  (cytoplasm)
   Genes: YDR017C
   Evidence: PMID 11956213
   KEGG R09087; MetaNetX MNXR101584

3. 6PP-IP5 pyrophosphorylation to 5,6-PP2-IP4, EC 2.7.4.21
   6-diphospho-1D-myo-inositol pentakisphosphate + ATP + 2 H+ → 5,6-bis(diphospho)-1D-myo-inositol tetrakisphosphate + ADP + H2O  (cytoplasm)
   Genes: YDR017C
   Evidence: PMID 17412958

4. diphosphoinositol-1,3,4,6-tetrakisphosphate synthase, EC 2.7.4.21
   ATP + 5 H+ + myo-inositol 1,3,4,5,6-pentakisphosphate + 2 phosphate → 5,6-bis(diphospho)-1D-myo-inositol tetrakisphosphate + ADP + 2 H2O  (cytoplasm)
   Genes: YDR017C
   Evidence: PMID 11956213

5. inositol-1,4,5-triphosphate 6-kinase, nucleus, EC 2.7.1.151
   1D-myo-inositol 1,4,5-trisphosphate + ATP + H+ → 1D-myo-inositol 1,4,5,6-tetrakisphosphate + ADP  (nucleus)
   Genes: YDR173C
   Evidence: PMID 11956213
   KEGG R05800; MetaNetX MNXR109847

6. inositol-1,4,5,6- tetrakisphosphate 3-kinase, nucleus, EC 2.7.1.151
   1D-myo-inositol 1,4,5,6-tetrakisphosphate + ATP + H+ → ADP + myo-inositol 1,3,4,5,6-pentakisphosphate  (nucleus)
   Genes: YDR173C
   Evidence: PMID 11956213
   KEGG R05801; MetaNetX MNXR109848

7. inositol-1,4,5-trisphosphate 3-kinase, nucleus, EC 2.7.1.151
   1D-myo-inositol 1,4,5-trisphosphate + ATP + H+ → 1D-myo-inositol 1,3,4,5-tetrakisphosphate + ADP  (nucleus)
   Genes: YDR173C
   Evidence: PMID 11956213
   KEGG R03433; MetaNetX MNXR108166

8. inositol-1,3,4,5-triphosphate 6-kinase, nucleus, EC 2.7.1.151
   1D-myo-inositol 1,3,4,5-tetrakisphosphate + ATP + H+ → ADP + myo-inositol 1,3,4,5,6-pentakisphosphate  (nucleus)
   Genes: YDR173C
   Evidence: PMID 11956213
   MetaNetX MNXR114260

9. serine palmitotransferase, EC 2.3.1.50
   L-serine + palmitoyl-CoA → 3-ketosphinganine + CO2 + CoA  (endoplasmic reticulum)
   Genes: YDR062W and YMR296C
   Evidence: PMID 10713067, 18296751, 2066332, 8058731
   KEGG R01281; MetaNetX MNXR104347

10. phosphatidylinositol 3-kinase (1-16:0, 2-16:1), vacuolar membrane, EC 2.7.1.137, 2.7.11.1
   1-phosphatidyl-1D-myo-inositol (1-16:0, 2-16:1) + ATP → H+ + ADP + 1-phosphatidyl-1D-myo-inositol 3-phosphate (1-16:0, 2-16:1)  (vacuolar membrane)
   Genes: YBR097W and YLR240W
   Evidence: PMID 22345606

11. phosphatidylinositol 3-kinase (1-16:1, 2-16:1), vacuolar membrane, EC 2.7.1.137, 2.7.11.1
   ATP + 1-phosphatidyl-1D-myo-inositol (1-16:1, 2-16:1) → H+ + ADP + 1-phosphatidyl-1D-myo-inositol 3-phosphate (1-16:1, 2-16:1)  (vacuolar membrane)
   Genes: YBR097W and YLR240W
   Evidence: PMID 22345606

12. phosphatidylinositol 3-kinase (1-18:0, 2-16:1), vacuolar membrane, EC 2.7.1.137, 2.7.11.1
   ATP + 1-phosphatidyl-1D-myo-inositol (1-18:0, 2-16:1) → H+ + ADP + 1-phosphatidyl-1D-myo-inositol 3-phosphate (1-18:0, 2-16:1)  (vacuolar membrane)
   Genes: YBR097W and YLR240W
   Evidence: PMID 22345606

13. phosphatidylinositol 3-kinase (1-18:1, 2-16:1), vacuolar membrane, EC 2.7.1.137, 2.7.11.1
   ATP + 1-phosphatidyl-1D-myo-inositol (1-18:1, 2-16:1) → H+ + ADP + 1-phosphatidyl-1D-myo-inositol 3-phosphate (1-18:1, 2-16:1)  (vacuolar membrane)
   Genes: YBR097W and YLR240W
   Evidence: PMID 22345606

14. phosphatidylinositol 3-kinase (1-16:0, 2-18:1), vacuolar membrane, EC 2.7.1.137, 2.7.11.1
   ATP + 1-phosphatidyl-1D-myo-inositol (1-16:0, 2-18:1) → H+ + ADP + 1-phosphatidyl-1D-myo-inositol 3-phosphate (1-16:0, 2-18:1)  (vacuolar membrane)
   Genes: YBR097W and YLR240W
   Evidence: PMID 22345606

15. phosphatidylinositol 3-kinase (1-16:1, 2-18:1), vacuolar membrane, EC 2.7.1.137, 2.7.11.1
   ATP + 1-phosphatidyl-1D-myo-inositol (1-16:1, 2-18:1) → H+ + ADP + 1-phosphatidyl-1D-myo-inositol 3-phosphate (1-16:1, 2-18:1)  (vacuolar membrane)
   Genes: YBR097W and YLR240W
   Evidence: PMID 22345606

16. phosphatidylinositol 3-kinase (1-18:0, 2-18:1), vacuolar membrane, EC 2.7.1.137, 2.7.11.1
   ATP + 1-phosphatidyl-1D-myo-inositol (1-18:0, 2-18:1) → H+ + ADP + 1-phosphatidyl-1D-myo-inositol 3-phosphate (1-18:0, 2-18:1)  (vacuolar membrane)
   Genes: YBR097W and YLR240W
   Evidence: PMID 22345606

17. phosphatidylinositol 3-kinase (1-18:1, 2-18:1), vacuolar membrane, EC 2.7.1.137, 2.7.11.1
   ATP + 1-phosphatidyl-1D-myo-inositol (1-18:1, 2-18:1) → H+ + ADP + 1-phosphatidyl-1D-myo-inositol 3-phosphate (1-18:1, 2-18:1)  (vacuolar membrane)
   Genes: YBR097W and YLR240W
   Evidence: PMID 22345606

18. PI 3-P phosphatase (1-16:0, 2-16:1), cytoplasm, EC 3.1.3.-, 3.1.3.36, 3.1.3.64
   H2O + 1-phosphatidyl-1D-myo-inositol 3-phosphate (1-16:0, 2-16:1) → phosphate + 1-phosphatidyl-1D-myo-inositol (1-16:0, 2-16:1)  (cytoplasm)
   Genes: YNL106C or YNL106C
   Evidence: PMID 22345606

19. PI 3-P phosphatase (1-16:1, 2-16:1), cytoplasm, EC 3.1.3.-, 3.1.3.36, 3.1.3.64
   H2O + 1-phosphatidyl-1D-myo-inositol 3-phosphate (1-16:1, 2-16:1) → phosphate + 1-phosphatidyl-1D-myo-inositol (1-16:1, 2-16:1)  (cytoplasm)
   Genes: YNL106C or YNL106C
   Evidence: PMID 22345606

20. PI 3-P phosphatase (1-18:0, 2-16:1), cytoplasm, EC 3.1.3.-, 3.1.3.36, 3.1.3.64
   H2O + 1-phosphatidyl-1D-myo-inositol 3-phosphate (1-18:0, 2-16:1) → phosphate + 1-phosphatidyl-1D-myo-inositol (1-18:0, 2-16:1)  (cytoplasm)
   Genes: YNL106C or YNL106C
   Evidence: PMID 22345606

21. PI 3-P phosphatase (1-18:1, 2-16:1), cytoplasm, EC 3.1.3.-, 3.1.3.36, 3.1.3.64
   H2O + 1-phosphatidyl-1D-myo-inositol 3-phosphate (1-18:1, 2-16:1) → phosphate + 1-phosphatidyl-1D-myo-inositol (1-18:1, 2-16:1)  (cytoplasm)
   Genes: YNL106C or YNL106C
   Evidence: PMID 22345606

22. PI 3-P phosphatase (1-16:0, 2-18:1), cytoplasm, EC 3.1.3.-, 3.1.3.36, 3.1.3.64
   H2O + 1-phosphatidyl-1D-myo-inositol 3-phosphate (1-16:0, 2-18:1) → phosphate + 1-phosphatidyl-1D-myo-inositol (1-16:0, 2-18:1)  (cytoplasm)
   Genes: YNL106C or YNL106C
   Evidence: PMID 22345606

23. PI 3-P phosphatase (1-16:1, 2-18:1), cytoplasm, EC 3.1.3.-, 3.1.3.36, 3.1.3.64
   H2O + 1-phosphatidyl-1D-myo-inositol 3-phosphate (1-16:1, 2-18:1) → phosphate + 1-phosphatidyl-1D-myo-inositol (1-16:1, 2-18:1)  (cytoplasm)
   Genes: YNL106C or YNL106C
   Evidence: PMID 22345606

24. PI 3-P phosphatase (1-18:0, 2-18:1), cytoplasm, EC 3.1.3.-, 3.1.3.36, 3.1.3.64
   H2O + 1-phosphatidyl-1D-myo-inositol 3-phosphate (1-18:0, 2-18:1) → phosphate + 1-phosphatidyl-1D-myo-inositol (1-18:0, 2-18:1)  (cytoplasm)
   Genes: YNL106C or YNL106C
   Evidence: PMID 22345606

25. PI 3-P phosphatase (1-18:1, 2-18:1), cytoplasm, EC 3.1.3.-, 3.1.3.36, 3.1.3.64
   H2O + 1-phosphatidyl-1D-myo-inositol 3-phosphate (1-18:1, 2-18:1) → phosphate + 1-phosphatidyl-1D-myo-inositol (1-18:1, 2-18:1)  (cytoplasm)
   Genes: YNL106C or YNL106C
   Evidence: PMID 22345606

26. L-aspartate transport
   H+ [vacuole] + L-asparagine [vacuole] → H+ [cytoplasm] + L-asparagine [cytoplasm]
   Genes: YNL101W
   Evidence: PMID 11274162
   MetaNetX MNXR96066

27. L-glutamine transport
   H+ [vacuole] + L-glutamine [vacuole] → H+ [cytoplasm] + L-glutamine [cytoplasm]
   Genes: YNL101W
   Evidence: PMID 11274162
   MetaNetX MNXR100260

28. L-isoleucine transport
   H+ [vacuole] + L-isoleucine [vacuole] → H+ [cytoplasm] + L-isoleucine [cytoplasm]
   Genes: YNL101W
   Evidence: PMID 11274162
   MetaNetX MNXR100822

29. L-leucine transport, vacuoluar
   H+ [vacuole] + L-leucine [vacuole] → H+ [cytoplasm] + L-leucine [cytoplasm]
   Genes: YNL101W
   Evidence: PMID 11274162
   MetaNetX MNXR101055

30. L-tyrosine transport
   H+ [vacuole] + L-tyrosine [vacuole] → H+ [cytoplasm] + L-tyrosine [cytoplasm]
   Genes: YNL101W
   Evidence: PMID 11274162
   MetaNetX MNXR105003

Genes: YDR017C, YDR173C, YDR062W, YMR296C, YBR097W, YLR240W, YNL106C, YNL101W